RC3H2 (ring finger and CCCH-type domains 2)
Homo sapiens, PhosphoSitePlus regulatory sites

Protein type: DNA-binding; UBIQUITIN LIGASE; Ubiquitin conjugating system; Ubiquitin ligase
UniProt: Q9HBD1

Modified sites with a known effect (1):
- Y691 phosphorylation: PPVPSGMyAPVYDSR | function: protein stabilization; molecular association, regulation; ubiquitination | protein binding: KLHL6 (disrupted) | note: phosphorylation inhibits ubiquitin mediated degradation | PMID 30209976
